NikR regulon
Citrobacter koseri ATCC BAA-895, RegPrecise 3

Biological process: Nickel homeostasis
Effector: Nickel ion, (Ni2+)
Regulator family: NikR
Regulator locus tag: CKO_04931
Regulog: NikR - Enterobacteriales
Regulator type: Transcription factor
Regulation mode: repressor
Size: 6 genes in 1 operons
Method: comparative genomics reconstruction; positions are relative to the first gene's start codon

Regulated operons:
Operon nikA-nikB-nikC-nikD-nikE-nikR
  Site: GTATGATGAATCTTTAGAATCGTCATAC at -207 (score 8)
  nikA (CKO_04926): nickel ABC transporter, periplasmic nickel-binding protein
  nikB (CKO_04927): nickel transporter permease NikB
  nikC (CKO_04928): nickel transporter permease NikC
  nikD (CKO_04929): nickel transporter ATP-binding protein NikD
  nikE (CKO_04930): nickel transporter ATP-binding protein NikE
  nikR (CKO_04931): nickel responsive regulator
